One subsystem of OptFlux repository model iYali4, a genome-scale metabolic model of Yarrowia lipolytica CLIB122: 3 reactions.

- H2O_H2O + carbon dioxide_CO2 <=> H+_p+1 + bicarbonate_CHO3 in the mitochondrion. bicarbonate formation (EC 4.2.1.1), no gene assigned.
- H2O_H2O + carbon dioxide_CO2 <=> H+_p+1 + bicarbonate_CHO3 in the cytoplasm. bicarbonate formation (EC 4.2.1.1), no gene assigned.
- H2O_H2O + carbon dioxide_CO2 <=> H+_p+1 + bicarbonate_CHO3 in the extracellular. bicarbonate formation (EC 4.2.1.1), no gene assigned. Closed in the default model.

Subsystem: Nitrogen metabolism